MNXR137216: [Acyl-carrier-protein] acetyltransferase

Reaction: decanoyl-CoA + ACP = CoA + Decanoyl-ACP
Not balanced or not checked.
Compounds:
- decanoyl-CoA (MNXM1092836; chebi:61430), C31H50N7O17P3S, charge -4, SMILES CCCCCCCCCC(=O)SCCNC(=O)CCNC(=O)[C@H](O)C(C)(C)COP(=O)([O-])OP(=O)([O-])OC[C@H]1O[C@@H](N2C=NC3=C2N=CN=C3N)[C@H](O)[C@@H]1OP(=O)([O-])[O-]
- ACP (MNXM740696; seedM:cpd11493)
- CoA (MNXM727276; chebi:57287), C21H32N7O16P3S, charge -4, SMILES CC(C)(COP(=O)([O-])OP(=O)([O-])OC[C@H]1O[C@@H](N2C=NC3=C2N=CN=C3N)[C@H](O)[C@@H]1OP(=O)([O-])[O-])[C@@H](O)C(=O)NCCC(=O)NCCS
- Decanoyl-ACP (MNXM728618; seedM:cpd11474)

The same reaction in each source database:
- ModelSEED rxn12931 ([Acyl-carrier-protein] acetyltransferase; FAS1_4_c): CoA + Decanoyl-ACP = Decanoyl-CoA + ACP
